Automatic matches of the figure's words to Homo sapiens gene names (unchecked): SMO, SHH, LRP6, LRP5

Caption: (a) The protein cargos are transported from the Golgi to the basal body by vesicle trafficking in the cellular cytoplasm. In order to move ciliary cytosolic and membrane proteins, kinesin 2 and dynein 2, motor proteins associating with intraflagellar transport (IFT) complex, travel along the axoneme between the base and the tip of the cilium in an anterograde and retrograde direction respectively. (b) The primary cilium modulates several signal transduction pathways. Sonic hedgehog (Shh) signaling is activated by binding of Shh to patched (Ptc1), releasing smoothened (Smo) and the downstream target gene transcription from inhibition. Canonical wingless (Wnt) signaling through low-density lipoprotein receptor-related protein (LRP)5/6 and Frizzled (Fzd) is inhibited by the primary cilium, whereas noncanonical Wnt signaling [planar cell polarity (PCP) pathway] requires the primary cilium to be activated by Dishevelled (Dvl) interacting with either Fzd or Inversin (Inv)/other PCP components such as Vangl2. Platelet-derived growth factor (PDGF) signaling through PDGF receptor (PDGFR) requires ciliary localization of the receptor to activate downstream targets. In response to fluid flow, calcium signaling is activated through mechanosensing by polycystin-1 (PC1) and polycystin-2 (PC2) localized in the ciliary membrane. , ciliary membrane proteins; , ciliary proteins; , IFT complex; , kinesin 2; , dynein 2; , nonciliary proteins.
Paper: Cilia in the nervous system: linking cilia function and neurodevelopmental disorders. Ji E. Lee, et al. Curr Opin Neurol. ;24(2):98-105. PMC3984876, F1
Pathway figure: Cilia in the nervous system: linking cilia function and neurodevelopmental disorders
